Protein ubiquitination in Pan troglodytes (Chimpanzee)

Class: Protein modification

Member: E3 ubiquitin-protein ligase PPP1R11, gene PPP1R11, UniProt Q7YR30, EC 2.3.2.27
  S-ubiquitinyl-[E2 ubiquitin-conjugating enzyme]-L-cysteine + [acceptor protein]-L-lysine = [E2 ubiquitin-conjugating enzyme]-L-cysteine + N(6)-ubiquitinyl-[acceptor protein]-L-lysine.
Member: E3 ubiquitin-protein ligase RING1, gene RING1, UniProt A2T6X5, EC 2.3.2.27
  S-ubiquitinyl-[E2 ubiquitin-conjugating enzyme]-L-cysteine + [acceptor protein]-L-lysine = [E2 ubiquitin-conjugating enzyme]-L-cysteine + N(6)-ubiquitinyl-[acceptor protein]-L-lysine.
  Location: Nucleus speckle
Member: E3 ubiquitin-protein ligase RNF114, gene RNF114, UniProt Q6J212, EC 2.3.2.27
  S-ubiquitinyl-[E2 ubiquitin-conjugating enzyme]-L-cysteine + [acceptor protein]-L-lysine = [E2 ubiquitin-conjugating enzyme]-L-cysteine + N(6)-ubiquitinyl-[acceptor protein]-L-lysine.
  Location: Cytoplasm. Nucleus
  Evidence for the pathway: by similarity
Member: RING finger protein 39, gene RNF39, UniProt Q7YR31, EC 2.3.2.27
  S-ubiquitinyl-[E2 ubiquitin-conjugating enzyme]-L-cysteine + [acceptor protein]-L-lysine = [E2 ubiquitin-conjugating enzyme]-L-cysteine + N(6)-ubiquitinyl-[acceptor protein]-L-lysine.
  Location: Cytoplasm
  Function: Plays an inhibitory role in anti-RNA viral innate immunity by targeting the adapter DDX3X and promoting its 'Lys-48'-linked polyubiquitination. Alternatively, enhances the cGAS-STING pathway activation by promoting 'Lys-63'-linked ubiquitination of STING1, facilitating the STING1-TBK1 complex formation and STING1 activation.
  Evidence for the pathway: by similarity
Member: E3 ubiquitin-protein ligase TRIM10, gene TRIM10, UniProt Q7YR32, EC 2.3.2.27
  S-ubiquitinyl-[E2 ubiquitin-conjugating enzyme]-L-cysteine + [acceptor protein]-L-lysine = [E2 ubiquitin-conjugating enzyme]-L-cysteine + N(6)-ubiquitinyl-[acceptor protein]-L-lysine.
  Location: Cytoplasm
  Evidence for the pathway: by similarity
Member: E3 ubiquitin-protein ligase TRIM39, gene TRIM39, UniProt Q1XHU0, EC 2.3.2.27
  S-ubiquitinyl-[E2 ubiquitin-conjugating enzyme]-L-cysteine + [acceptor protein]-L-lysine = [E2 ubiquitin-conjugating enzyme]-L-cysteine + N(6)-ubiquitinyl-[acceptor protein]-L-lysine.
  Location: Cytoplasm, cytosol. Mitochondrion. Nucleus
  Function: E3 ubiquitin-protein ligase (By similarity). May facilitate apoptosis by inhibiting APC/C-Cdh1-mediated poly-ubiquitination and subsequent proteasome-mediated degradation of the pro-apoptotic protein MOAP1 (By similarity). Regulates the G1/S transition of the cell cycle and DNA damage-induced G2 arrest by stabilizing CDKN1A/p21 (By similarity). Positively regulates CDKN1A/p21 stability by competing with DTL for CDKN1A/p21 binding, therefore disrupting DCX(DTL) E3 ubiquitin ligase complex-mediated CDKN1A/p21 ubiquitination and degradation (By similarity).
Member: Tripartite motif-containing protein 5, gene TRIM5, UniProt Q5D7J1, EC 2.3.2.27
  S-ubiquitinyl-[E2 ubiquitin-conjugating enzyme]-L-cysteine + [acceptor protein]-L-lysine = [E2 ubiquitin-conjugating enzyme]-L-cysteine + N(6)-ubiquitinyl-[acceptor protein]-L-lysine.
  Location: Cytoplasm. Nucleus
  Function: Capsid-specific restriction factor that prevents infection from non-host-adapted retroviruses. Blocks viral replication early in the life cycle, after viral entry but before reverse transcription. In addition to acting as a capsid-specific restriction factor, also acts as a pattern recognition receptor that activates innate immune signaling in response to the retroviral capsid lattice. Binding to the viral capsid triggers its E3 ubiquitin ligase activity, and in concert with the heterodimeric ubiquitin conjugating enzyme complex UBE2V1-UBE2N (also known as UBC13-UEV1A complex) generates 'Lys-63'-linked polyubiquitin chains, which in turn are catalysts in the autophosphorylation of the MAP3K7/TAK1 complex (includes TAK1, TAB2, and TAB3). Activation of the MAP3K7/TAK1 complex by autophosphorylation results in the induction and expression of NF-kappa-B and MAPK-responsive inflammatory genes, thereby leading to an innate immune response in the infected cell. Plays a role in regulating autophagy through activation of autophagy regulator BECN1 by causing its dissociation from its inhibitors BCL2 and TAB2.
